Text mining of the figure suggests these Homo sapiens genes: RRM2B, RPA1, RRM1, RPA2, RPA3

Caption: RRM2B induced by hypoxia drives continued DNA replication. Severe levels of hypoxia lead to replication stress, which through the activation of the DNA damage response pathway, leads to accumulation of RRM2B. Ribonucleotide reductase (RNR) favors the RRM2B subunit in hypoxia, because it retains activity in these conditions providing the cell with a basal level of deoxyribonucleotides (dNTPs). As a result, replication fork integrity is preserved, DNA replication continues albeit at a compromised rate and the cell avoids apoptosis and eventually loss of viability. The fact that RRM2B is unable to provide the appropriate amount of dNTPs for replication to continue at the same rates as in normoxia, results in the hypoxic-specific replication stress observed in cells that survive in these conditions. NDPs (ribonucleotide diphosphates), dNDPs (deoxyribonucleotide diphosphates), RPA (replication protein A), ssDNA (single-stranded DNA).
Paper: RRM2B: An oxygen-requiring protein with a role in hypoxia. Iosifina P. Foskolou, et al. Mol Cell Oncol. 2017;4(5):e1335272. PMC5644472, Figure 1
Pathway figure: RRM2B induced by hypoxia drives continued DNA replication
